Irbesartan
Oryctolagus cuniculus, Comparative Toxicogenomics Database, MeSH D000077405

Interactions in context:
- Irbesartan inhibits the reaction [Thyroxine results in decreased expression of CACNA1C mRNA] (PMID 21545815)
- Irbesartan inhibits the reaction [Thyroxine results in decreased expression of CACNA1C protein] (PMID 21545815)
- Irbesartan inhibits the reaction [Thyroxine results in decreased expression of CACNA1D mRNA] (PMID 21545815)
- Irbesartan promotes the reaction [Thyroxine results in increased expression of GJA1 mRNA] (PMID 21545815)
- Irbesartan promotes the reaction [Thyroxine results in increased expression of GJA1 protein] (PMID 21545815)
- Irbesartan inhibits the reaction [Thyroxine results in decreased expression of GJA5 protein] (PMID 21545815)
- [Thyroxine co-treated with Irbesartan] results in increased expression of GJA5 mRNA (PMID 21545815)
- Irbesartan promotes the reaction [Thyroxine results in increased expression of KCNA4 mRNA] (PMID 21545815)
- [Thyroxine co-treated with Irbesartan] results in increased expression of KCND2 mRNA (PMID 21545815)
- [Thyroxine co-treated with Irbesartan] results in increased expression of KCND2 protein (PMID 21545815)
- [Thyroxine co-treated with Irbesartan] results in increased expression of KCND3 mRNA (PMID 21545815)
